Caption: The diagram of pyruvate-stimulated FGF21 expression in hepatocytes. cAMP–Epac–CREB signaling inhibits FGF21 expression in human and mouse hepatocytes. Pyruvate activates PDEs to reduce cAMP levels and then inhibits cAMP–Epac–CREB signaling to upregulate FGF21 expression in hepatocytes.
Paper: Pyruvate Upregulates Hepatic FGF21 Expression by Activating PDE and Inhibiting cAMP–Epac–CREB Signaling Pathway. Yan-Yan Zhao, et al. Int J Mol Sci. 2022 May;23(10):5490. PMC9141208, F7
Pathway figure: Pyruvate Upregulates Hepatic FGF21 Expression by Activating PDE and Inhibiting cAMP–Epac–CREB Signaling Pathway
